Organism: Pseudomonas paraeruginosa (strain DSM 24068 / PA7) (Pseudomonas aeruginosa (strain PA7))

Member: Cyclic pyranopterin monophosphate synthase, gene moaC (PSPA7_1190), UniProt A6V0J0, EC 4.6.1.17
  (8S)-3',8-cyclo-7,8-dihydroguanosine 5'-triphosphate = cyclic pyranopterin phosphate + diphosphate [RHEA:49580]
  Function: Catalyzes the conversion of (8S)-3',8-cyclo-7,8-dihydroguanosine 5'-triphosphate to cyclic pyranopterin monophosphate (cPMP).
  Evidence for the pathway: by sequence model

Pathway: molybdopterin biosynthesis (cofactor biosynthesis) in Pseudomonas paraeruginosa (strain DSM 24068 / PA7) (Pseudomonas aeruginosa (strain PA7)).
